EC 2.1.1.11: magnesium protoporphyrin IX methyltransferase (BRENDA)
Reaction: S-adenosyl-L-methionine + magnesium protoporphyrin IX = S-adenosyl-L-homocysteine + magnesium protoporphyrin IX 13-methyl ester
Class: Transferases > Transferring one-carbon groups > Methyltransferases
Synonyms: (-)-S-adenosyl-L-methionine:magnesium-protoporphyrin IX methyltransferase, BchM, ChlM, magnesium protoporphyrin IX methyltransferase, magnesium protoporphyrin methyltransferase, magnesium protoporphyrin O-methyltransferase, methyltransferase, magnesium protoporphyrin, Mg-protoporphyrin IX methyltransferase, MgPIXMT protein, MgPMT, S-adenosyl-L-methionine:Mg protoporphyrin methyltransferase
BRENDA pathways: chlorophyll metabolism
KEGG pathways: Biosynthesis of secondary metabolites; Porphyrin metabolism
MetaCyc pathways: 3,8-divinyl-chlorophyllide a biosynthesis I (aerobic, light-dependent); 3,8-divinyl-chlorophyllide a biosynthesis II (anaerobic); 3,8-divinyl-chlorophyllide a biosynthesis III (aerobic, light independent)

Gibson, K.D.; Neuberger, A.; Tait, G.H. Studies on the biosynthesis of porphyrin and bacteriochlorophyll by Rhodopseudomonas spheroides (1963), Biochem. J., 88, 325-334.
Organisms: Cereibacter sphaeroides
Substrates and products: S-adenosyl-L-methionine + calcium protoporphyrin -> S-adenosyl-L-homocysteine + calcium protoporphyrin monomethyl ester; S-adenosyl-L-methionine + magnesium deuteroporphyrin -> S-adenosyl-L-homocysteine + magnesium deuteroporphyrin monomethyl ester; S-adenosyl-L-methionine + magnesium mesoporphyrin -> S-adenosyl-L-homocysteine + magnesium mesoporphyrin monomethyl ester; S-adenosyl-L-methionine + magnesium protoporphyrin -> S-adenosyl-L-homocysteine + magnesium protoporphyrin monomethyl ester; S-adenosyl-L-methionine + protoporphyrin -> S-adenosyl-L-homocysteine + protoporphyrin monomethyl ester; S-adenosyl-L-methionine + zinc protoporphyrin -> S-adenosyl-L-homocysteine + zinc protoporphyrin monomethyl ester
Inhibitors (-): 1,10-phenanthroline; 8-hydroxyquinoline; AgNO3; Diphenylthiocarbazone; ferric protoporphyrin; Ferrous protoporphyrin; iodoacetic acid; Manganic protoporphyrin; Manganous protoporphyrin; MnCl2; PCMB; S-adenosyl-L-homocysteine; Sodium azide; Sodium diethyldithiocarbamate; ZnSO4
Localisation: chromatophore (firmly bound)
Source tissue: no activity can be detected in extracts of Rhodopseudomonas sphaeroides grown under high aeration in the dark
pH optimum: 8.4
pH range: 6.7-8.8 (pH 6.7: about 60% of maximal activity, pH 8.8: about 85% of maximal activity)

Yee, W.C.; Eglsaer, S.J.; Richards, W.R. Confirmation of a ping-pong mechanism for S-adenosyl-L-methionine:magnesium protoporphyrin methyltransferase of etiolated wheat by an exchange reaction (1989), Biochem. Biophys. Res. Commun., 162, 483-490.
Organisms: Triticum aestivum
Reaction and mechanism: S-adenosyl-L-methionine + magnesium protoporphyrin IX = S-adenosyl-L-homocysteine + magnesium protoporphyrin IX 13-methyl ester (ping-pong mechanism)
Substrates and products: S-adenosyl-L-methionine + magnesium mesoporphyrin -> S-adenosyl-L-homocysteine + magnesium mesoporphyrin monomethyl ester; S-adenosyl-L-methionine + magnesium protoporphyrin -> S-adenosyl-L-homocysteine + magnesium protoporphyrin monomethyl ester

Hinchigeri, S.B.; Richards, W.R. The purification and reaction mechanism of S-adenosyl-L-methionine:magnesium protoporphyrin methyltransferase from Rhodopseudomonas sphaeroides (1982), Photosynthetica, 16, 554-560.
Organisms: Cereibacter sphaeroides
Reaction and mechanism: S-adenosyl-L-methionine + magnesium protoporphyrin IX = S-adenosyl-L-homocysteine + magnesium protoporphyrin IX 13-methyl ester (equilibrium-ordered bi bi mechanism)
Substrates and products: S-adenosyl-L-methionine + magnesium mesoporphyrin -> S-adenosyl-L-homocysteine + magnesium mesoporphyrin monomethyl ester; S-adenosyl-L-methionine + magnesium protoporphyrin -> S-adenosyl-L-homocysteine + magnesium protoporphyrin monomethyl ester
Inhibitors (-): S-adenosyl-L-homocysteine (non-competitive inhibitor of Mg protoporphyrin)
Localisation: chromatophore

Hinchigeri, S.B.; Nelson, D.W.; Richards, W.R. The reaction mechanism of S-adenosyl-L-methionine:magnesium protoporphyrin methyltransferase from Euglena gracilis (1984), Photosynthetica, 18, 168-178.
Organisms: Euglena gracilis
Reaction and mechanism: S-adenosyl-L-methionine + magnesium protoporphyrin IX = S-adenosyl-L-homocysteine + magnesium protoporphyrin IX 13-methyl ester (random bi-bi mechanism with 2 dead-end ternary complexes)
Substrates and products: S-adenosyl-L-methionine + magnesium mesoporphyrin -> S-adenosyl-L-homocysteine + magnesium mesoporphyrin monomethyl ester; S-adenosyl-L-methionine + magnesium protoporphyrin -> S-adenosyl-L-homocysteine + magnesium protoporphyrin monomethyl ester
Inhibitors (-): magnesium protoporphyrin monomethyl ester (noncompetitive inhibitor of S-adenosyl-L-methionine); S-adenosyl-L-homocysteine (competitive with S-adenosyl-L-methionine); S-adenosylethionine (competitive with S-adenosyl-L-methionine)

Ellsworth, R.K.; Dullaghan, J.P. Activity and properties of (-)-S-adenosyl-L-methionine:magnesium-protoporphyrin IX methyltransferase in crude homogenates from wheat seedlings (1972), Biochim. Biophys. Acta, 268, 327-333.
Organisms: Triticum aestivum
Substrates and products: S-adenosyl-L-methionine + magnesium mesoporphyrin -> S-adenosyl-L-homocysteine + magnesium mesoporphyrin monomethyl ester; S-adenosyl-L-methionine + magnesium protoporphyrin -> S-adenosyl-L-homocysteine + magnesium protoporphyrin monomethyl ester
KM: 0.036 mM for magnesium protoporphyrin IX (pH 7.7, 25°C); 0.048 mM for S-adenosyl-L-methionine (pH 7.7, 25°C)
Source tissue: seedling (etiolated)
pH optimum: 7.7 (phosphate buffer)
Temperature optimum: 37 °C

Hinchigeri, S.B.; Chan, J.C.S.; Richards, W.R. Purification of S-adenosyl-L-methionine: magnesium protoporphyrin methyltransferase by affinity chromatography (1981), Photosynthetica, 15, 351-359.
Organisms: Hordeum vulgare
Substrates and products: S-adenosyl-L-methionine + magnesium mesoporphyrin -> S-adenosyl-L-homocysteine + magnesium mesoporphyrin monomethyl ester; S-adenosyl-L-methionine + magnesium protoporphyrin -> S-adenosyl-L-homocysteine + magnesium protoporphyrin monomethyl ester
Activators (+): thiol compounds (stimulate)
Inhibitors (-): hemin (noncompetitive with respect to magnesium protoporphyrin); S-adenosyl-L-homocysteine (competitive with S-adenosyl-L-methionine); S-adenosylethionine (competitive with S-adenosyl-L-methionine)
KM: 0.039 mM for S-adenosyl-L-methionine; 0.048 mM for magnesium protoporphyrin IX

Ellsworth, R.K.; St.Pierre, M.E. Biosynthesis and inhibition of (-)-S-adenosyl-L-methionine:magnesium protoporphyrin methyltransferase of wheat (1976), Photosynthetica, 10, 291-301.
Organisms: Triticum aestivum
Natural substrates and products: chlorophyll-forming enzyme
Substrates and products: S-adenosyl-L-methionine + magnesium mesoporphyrin -> S-adenosyl-L-homocysteine + magnesium mesoporphyrin monomethyl ester; S-adenosyl-L-methionine + magnesium protoporphyrin -> S-adenosyl-L-homocysteine + magnesium protoporphyrin monomethyl ester
Inhibitors (-): chlorophyllide a; magnesium protoporphyrin IX monomethyl ester; pheophorbide a (stronger inhibitor than the corresponding Mg-chelate); protochlorophyllide a; Protopheophorbide (stronger inhibitor than the corresponding Mg-chelate)
Localisation: ribosome (enzyme is synthesized in the 80S cytoplasmic ribosomes)

Block, M.A.; Tewari, A.K.; Albrieux, C.; Marechal, E.; Joyard, J. The plant S-adenosyl-L-methionine:Mg-protoporphyrin IX methyltransferase is located in both envelope and thylakoid chloroplast membranes (2002), Eur. J. Biochem., 269, 240-248.
Organisms: Arabidopsis thaliana, Spinacia oleracea
Substrates and products: S-adenosyl-L-methionine + magnesium mesoporphyrin -> S-adenosyl-L-homocysteine + magnesium mesoporphyrin monomethyl ester [Spinacia oleracea, Arabidopsis thaliana]; S-adenosyl-L-methionine + magnesium protoporphyrin -> S-adenosyl-L-homocysteine + magnesium protoporphyrin monomethyl ester [Spinacia oleracea, Arabidopsis thaliana]
Localisation: chloroplast envelope (dual localization in chloroplast envelope membranes as well as in thylakoids) [Arabidopsis thaliana]; membrane (embedded within one leaflet of the membrane) [Arabidopsis thaliana]; thylakoid (dual localization in chloroplast envelope membranes as well as in thylakoids) [Arabidopsis thaliana]
Post-translational modification: proteolytic modification (the full-length polypeptide exhibits a chloroplast transit peptide which is processed during import into the chloroplast) [Arabidopsis thaliana]
Cloning: expression in Escherichia coli [Arabidopsis thaliana]
Names used: MgPIXMT protein [Arabidopsis thaliana]

Gibson, L.C.D.; Hunter, C.N. The bacteriochlorophyll biosynthesis gene, bchM, of Rhodobacter sphaeroides encodes S-adenosyl-L-methionine: Mg protoporphyrin IX methyltransferase (1994), FEBS Lett., 352, 127-130.
Organisms: Cereibacter sphaeroides
Natural substrates and products: enzyme is involved in bacteriochlorophyll biosynthesis
Substrates and products: S-adenosyl-L-methionine + magnesium mesoporphyrin -> S-adenosyl-L-homocysteine + magnesium mesoporphyrin monomethyl ester; S-adenosyl-L-methionine + magnesium protoporphyrin -> S-adenosyl-L-homocysteine + magnesium protoporphyrin monomethyl ester
Subunits: x * 25681, calculation from nucleotide sequence
Molecular weight: 25681 Da (x * 25681, calculation from nucleotide sequence)
Cloning: overexpression in Escherichia coli

Bollivar, D.W.; Jiang, Z.Y.; Bauer, C.E.; Beale, S.I. Heterologous expression of the bchM gene product from Rhodobacter capsulatus and demonstration that it encodes S-adenosyl-l-methionine:Mg-protoporphyrin IX methyltransferase (1994), J. Bacteriol., 176, 5290-5296.
Organisms: Rhodobacter capsulatus
Substrates and products: S-adenosyl-L-methionine + magnesium mesoporphyrin -> S-adenosyl-L-homocysteine + magnesium mesoporphyrin monomethyl ester; S-adenosyl-L-methionine + magnesium protoporphyrin -> S-adenosyl-L-homocysteine + magnesium protoporphyrin monomethyl ester
Cloning: expression in Escherichia coli

Averina, N.; Rassadina, V.; Fradkin, L. Native state, energetic interaction of chlorophyll precursors and intraplastid location of S-adenosyl-L-methionine: Mg-protoporphyrin IX methyltransferase in etiolated leaves (2002), Indian J. Exp. Biol., 40, 192-201.
Organisms: Hordeum vulgare
Substrates and products: S-adenosyl-L-methionine + magnesium mesoporphyrin -> S-adenosyl-L-homocysteine + magnesium mesoporphyrin monomethyl ester; S-adenosyl-L-methionine + magnesium protoporphyrin -> S-adenosyl-L-homocysteine + magnesium protoporphyrin monomethyl ester
Localisation: etioplast prolamellar body (containing photoactive protochlorophyllide); thylakoid
Source tissue: leaf (etiolated)

Vothknecht, U.C.; Willows, R.D.; Kannangara, C.G. Sinefungin inhibits chlorophyll synthesis by blocking the S-adenosylmethionine: Mg-protoporphyrin IX O-methyltransferase in greening barley leaves (1995), Plant Physiol. Biochem., 33, 759-763.
Organisms: Hordeum vulgare
Natural substrates and products: enzyme is involved in chlorophyll biosynthesis
Substrates and products: S-adenosyl-L-methionine + magnesium mesoporphyrin -> S-adenosyl-L-homocysteine + magnesium mesoporphyrin monomethyl ester; S-adenosyl-L-methionine + magnesium protoporphyrin -> S-adenosyl-L-homocysteine + magnesium protoporphyrin monomethyl ester (transfer of methyl group from S-adenosylmethionine to the propanoic acid side chain on the third pyrrole ring of magnesium protoporphyrin IX)
Inhibitors (-): sinefungin (selective inhibitor and potentially usefull tool for chlorophyll biosynthetic studies)
Source tissue: leaf (greening)

Shepherd, M.; Reid, J.D.; Hunter, C.N. Purification and kinetic characterisation of the magnesium protoporphyrin IX methyltransferase from Synechocystis PCC6803 (2003), Biochem. J., 371, 351-360.
Organisms: Synechocystis sp., Synechocystis sp. PCC 6803
Protein: PCC6803 [Synechocystis sp.]; recombinant enzyme [Synechocystis sp. PCC 6803]
Reaction and mechanism: S-adenosyl-L-methionine + magnesium protoporphyrin IX = S-adenosyl-L-homocysteine + magnesium protoporphyrin IX 13-methyl ester (ternary complex is likely to be formed either by a random or ordered addition of substrates) [Synechocystis sp.]
Substrates and products: S-adenosyl-L-methionine + magnesium mesoporphyrin -> S-adenosyl-L-homocysteine + magnesium mesoporphyrin monomethyl ester [Synechocystis sp.]; S-adenosyl-L-methionine + magnesium protoporphyrin -> S-adenosyl-L-homocysteine + magnesium protoporphyrin monomethyl ester [Synechocystis sp.]; S-adenosyl-L-methionine + magnesium protoporphyrin -> S-adenosyl-L-homocysteine + magnesium protoporphyrin monomethyl ester (reaction proceeds through a ternary complex, substrate binding is not ordered) [Synechocystis sp. PCC 6803]
Inhibitors (-): S-adenosyl-L-homocysteine (competitive with respect to S-adenosyl-L-methionine and mixed inhibition with respect to magnesium protoporphyrin) [Synechocystis sp. PCC 6803]
KM: 0.038 mM for S-adenosyl-L-methionine [Synechocystis sp., Synechocystis sp. PCC 6803]
Names used: ChlM [Synechocystis sp. PCC 6803]

Shepherd, M.; Hunter, C.N. Transient kinetics of the reaction catalysed by magnesium protoporphyrin IX methyltransferase (2004), Biochem. J., 382, 1009-1013.
Organisms: Synechocystis sp. PCC 6803
Natural substrates and products: S-adenosyl-L-methionine + magnesium protoporphyrin -> S-adenosyl-L-homocysteine + magnesium protoporphyrin monomethyl ester (enzyme in the chlorophyll biosynthetic pathway)
Substrates and products: S-adenosyl-L-methionine + magnesium protoporphyrin -> S-adenosyl-L-homocysteine + magnesium protoporphyrin monomethyl ester (rapid binding step is preceded by a slower isomerization of the enzyme)
Names used: ChlM

Alawady, A.E.; Grimm, B. Tobacco Mg protoporphyrin IX methyltransferase is involved in inverse activation of Mg porphyrin and protoheme synthesis (2005), Plant J., 41, 282-290.
Organisms: Nicotiana tabacum
Natural substrates and products: S-adenosyl-L-methionine + magnesium protoporphyrin -> S-adenosyl-L-homocysteine + magnesium protoporphyrin monomethyl ester (the enzyme is involved in inverse activation of Mg porphyrin and protoheme synthesis)
Substrates and products: S-adenosyl-L-methionine + magnesium protoporphyrin -> S-adenosyl-L-homocysteine + magnesium protoporphyrin monomethyl ester
Source tissue: leaf
Names used: MgPMT

Alawady, A.; Reski, R.; Yaronskaya, E.; Grimm, B. Cloning and expression of the tobacco CHLM sequence encoding Mg protoporphyrin IX methyltransferase and its interaction with Mg chelatase (2005), Plant Mol. Biol., 57, 679-691.
Organisms: Nicotiana tabacum
Natural substrates and products: S-adenosyl-L-methionine + magnesium protoporphyrin -> S-adenosyl-L-homocysteine + magnesium protoporphyrin monomethyl ester (enzyme in the Mg branch of the tetrapyrrole biosynthetic pathway)
Cloning: overexpression in Escherichia coli

Shepherd, M.; McLean, S.; Hunter, C.N. Kinetic basis for linking the first two enzymes of chlorophyll biosynthesis (2005), FEBS J., 272, 4532-4539.
Organisms: Synechocystis sp.
Protein: strain PCC6803
Substrates and products: S-adenosyl-L-methionine + magnesium protoporphyrin -> S-adenosyl-L-homocysteine + magnesium protoporphyrin monomethyl ester; S-adenosyl-L-methionine + tetrapyrrole -> ?
Activators (+): magnesium chelatase (0.004 mM, maximal stimulation of activity)
KM: 0.0173 mM for S-adenosyl-L-methionine (at 30°C in 100 mM Tris pH 7.5 and 100 mM glycerol, in the presence of 0.004 mM magnesium chelatase); 0.0243 mM for S-adenosyl-L-methionine (at 30°C in 100 mM Tris pH 7.5 and 100 mM glycerol, in the absence of magnesium chelatase)
Cloning: expressed in Escherichia coli
Purification: chelating Sepharose fast-flow resin column chromatography and P-6 desalting gel filtration
Names used: ChlM; magnesium protoporphyrin methyltransferase

Pontier, D.; Albrieux, C.; Joyard, J.; Lagrange, T.; Block, M.A. Knock-out of the magnesium protoporphyrin IX methyltransferase gene in Arabidopsis. Effects on chloroplast development and on chloroplast-to-nucleus signaling (2007), J. Biol. Chem., 282, 2297-2304.
Organisms: Arabidopsis thaliana
Protein: chlm mutant (ABN42 line) of the ecotype Wassilewskija (WS)
Natural substrates and products: S-adenosyl-L-methionine + magnesium protoporphyrin -> S-adenosyl-L-homocysteine + magnesium protoporphyrin monomethyl ester
Substrates and products: S-adenosyl-L-methionine + magnesium protoporphyrin -> S-adenosyl-L-homocysteine + magnesium protoporphyrin monomethyl ester (key gene for chlorophyll biosynthesis and chloroplast development, reaction products probably involved in retrograde chloroplast-to-nucleus signalling)
Specific activity: knock-out mutant characterized, tetrapyrole intermediate analysis, RT-PCR and immunoblot analysis, CHLM gene essential for formation of chlorophyll, photosystems I and II and cyt b6f complexes, negative effector of nuclear photosynthetic gene expression, product of CHLM possibly involved in retrograde signaling, post-transcriptional up-regulation in chlm mutants, specific accumulation inside plastids determined, regulatory role of CHLH subunit
Localisation: chloroplast; plastid (CHLH protein matured and accumulated inside plastids)
Source tissue: cotyledon (8 day plants, different light conditions); leaf; leaf (chlorophyll fluorescence)
Post-translational modification: proteolytic modification (processing of transit peptide during import into chloroplast)
Molecular weight: 144000 Da (mature protein, SDS-PAGE, mutant and wild-type); 154000 Da (unprocessed precursor protein, mutant)
Cloning: expressed in Escherichia coli; expression in Escherichia coli, pCambia derivative, binary vector introduced into the GV3121 strain of Agrobacterium tumefaciens, transgenic plants generated, EYFP fusion protein for localization studies, insertion of the T-DNA in single intron present in the coding sequence, deletion of the 5' part of the gene including the entire first exon, null-mutant
Purification: chelating Sepharose fast-flow resin column chromatography and P-6 desalting gel filtration; recombinant protein, gel filtration and SDS-PAGE
Names used: ChlM

Sawicki, A.; Willows, R.D. S-adenosyl-L-methionine:magnesium-protoporphyrin IX O-methyltransferase from Rhodobacter capsulatus: mechanistic insights and stimulation with phospholipids (2007), Biochem. J., 406, 469-478.
Organisms: Rhodobacter capsulatus
Protein: bchM (P26236)
Natural substrates and products: S-adenosyl-L-methionine + magnesium mesoporphyrin -> S-adenosyl-L-homocysteine + magnesium mesoporphyrin monomethyl ester
Substrates and products: S-adenosyl-L-methionine + magnesium deuteroporphyrin -> S-adenosyl-L-homocysteine + magnesium deuteroporphyrin monomethyl ester (in situ generated S-adenosyl-L-methionine substrate reveals higher enzymatic activity in assay, substrate specificity limited to 5-co-ordinate squarepyramidal metalloporphyrins); S-adenosyl-L-methionine + magnesium mesoporphyrin -> S-adenosyl-L-homocysteine + magnesium mesoporphyrin monomethyl ester (in situ generated S-adenosyl-L-methionine substrate reveals higher enzymatic activity in assay); S-adenosyl-L-methionine + magnesium protoporphyrin -> S-adenosyl-L-homocysteine + magnesium protoporphyrin monomethyl ester (in situ generated S-adenosyl-L-methionine substrate reveals higher enzymatic activity in assay); S-adenosyl-L-methionine + zinc protoporphyrin -> S-adenosyl-L-homocysteine + zinc protoporphyrin monomethyl ester (in situ generated S-adenosyl-L-methionine substrate reveals higher enzymatic activity in assay, substrate specificity limited to 5-co-ordinate squarepyramidal metalloporphyrins)
Activators (+): Phospholipids (increase enzymatic activity 3-4fold)
Inhibitors (-): cobalt II-protoporphyrin (non-substrate metalloporphyrin, competitive, assay described); magnesium protoporphyrin monomethyl ester (non-competitive product inhibition); manganese III-protoporphyrin (non-substrate metalloporphyrin, non-competitive or un-competitive, assay described); higher magnesium ion concentrations above 3.8 mM inhibit enzyme activity in presence or absence of magnesium-chelatase subunits or BSA; S-adenosyl-L-homocysteine (non-competitive product inhibition)
Ki: 0.00045 mM for magnesium protoporphyrin monomethyl ester (non-competitive product inhibition, magnesium deuteroporphyrin as substrate); 0.00061 mM for magnesium protoporphyrin monomethyl ester (non-competitive product inhibition, S-adenosyl-L-methionine as substrate); 0.121 mM for S-adenosyl-L-homocysteine (non-competitive, magnesium protoporphyrin as substrate); 0.141 mM for S-adenosyl-L-homocysteine (non-competitive, S-adenosyl-L-methionine as substrate)
KM: 0.0006 mM for magnesium deuteroporphyrin (determined using 250 microM S-adenosyl-L-methionine); 0.0008 mM for zinc protoporphyrin (determined using 250 microM S-adenosyl-L-methionine); 0.001 mM for magnesium mesoporphyrin (determined using 250 microM S-adenosyl-L-methionine); 0.045 mM for S-adenosyl-L-methionine (previously determined constant)
kcat: 0.003 s-1 for magnesium deuteroporphyrin (determined using 250 microM S-adenosyl-L-methionine); 0.018 s-1 for zinc protoporphyrin (determined using 250 microM S-adenosyl-L-methionine); 0.04 s-1 for magnesium protoporphyrin (determined using 250 microM S-adenosyl-L-methionine)
Specific activity: effect of detergents and alcohols on activity analyzed, no stimulatory effect by magnesium-chelatase subunits, heat-stable stimulatory component present in S-adenosyl-L-methionine synthetase found to be a phospholipid, kinetic analysis shows a random sequential reaction mechanism
Source tissue: cell culture
Subunits: disaggregation to lower molecular mass forms, monomeric to multimeric species, gel filtration
Molecular weight: 29000 Da (His6-tagged protein, gel filtration, SDS-PAGE)
pH optimum: 8 (slight preference for Tris/HCl buffer over Tricine/NaOH)
pH range: 7.5-8.5 (within activity range)
Temperature optimum: 30 °C (assay at)
Stability: phosphatidylglycerol stabilizes enzymatic activity causing disaggregation to lower molecular mass forms
Cloning: derived from plasmid pRPS404, consisting of a 46 kb pair section of the photosynthetic gene cluster, overexpression of His6-tagged protein in Escherichia coli, strain BL21DE3, expression plasmid pHisBchM
Purification: from inclusion bodies, gel filtration and SDS-PAGE
Names used: BchM

Johnson, E.T.; Schmidt-Dannert, C. Characterization of three homologs of the large subunit of the magnesium chelatase from Chlorobaculum tepidum and interaction with the magnesium protoporphyrin IX methyltransferase (2008), J. Biol. Chem., 283, 27776-27784.
Organisms: Chlorobaculum tepidum
Protein: formerly Chlorobium tepidum
Substrates and products: S-adenosyl-L-methionine + magnesium protoporphyrin -> S-adenosyl-L-homocysteine + magnesium protoporphyrin monomethyl ester (different substrate specificity, protoporphyrin with or without bound metal as a substrate); S-adenosyl-L-methionine + protoporphyrin -> S-adenosyl-L-homocysteine + protoporphyrin monomethyl ester (methyl transfer possible without bound metal, slow reaction rate)
KM: 0.0006 mM for magnesium protoporphyrin (concentrations between 0.3 and 30 microM in the presence of 50 nM enzyme); 0.053 mM for protoporphyrin (concentrations between 1 and 30 microM in the presence of 200 nM enzyme)
kcat: 0.0002 s-1 for protoporphyrin (concentrations between 1 and 30 microM in the presence of 200 nM enzyme); 0.14 s-1 for magnesium protoporphyrin (concentrations between 0.3 and 30 microM in the presence of 50 nM enzyme)
Specific activity: activity assay in protoporphyrin overproducing Escherichia coli cells, interaction of subunits of the three magnesium chelatase complexes with magnesium protoporphyrin methyltransferase, differences in subunit interactions either increase or decrease methyltransferase activity, vice versa, activity of any of the three magnesium chelatase complexes not affected
Source tissue: cell culture
Subunits: majority of the protein exist as a high-molecular-weight multimer as determined by gel filtration
pH optimum: 7.5 (assay at)
Temperature optimum: 30 °C (assay at)
Cloning: expression in Escherichia coli JM109, constitutive promoter on pUCmod, overexpression improved by using BL21 cells in combination with T7 promoter, subclconing into pET-20b(+) vector, engineered Escherichia coli strain overproducing protoporphyrin for activity assays
Purification: recombinant protein, gel filtration and SDS-PAGE
Names used: BchM

McLean, S.; Hunter, C.N. An enzyme-coupled continuous spectrophotometric assay for magnesium protoporphyrin IX methyltransferases (2009), Anal. Biochem., 394, 223-228.
Organisms: Synechocystis sp. PCC 6803
Natural substrates and products: S-adenosyl-L-methionine + magnesium protoporphyrin IX -> S-adenosyl-L-homocysteine + magnesium protoporphyrin IX 13-methyl ester
Substrates and products: S-adenosyl-L-methionine + magnesium deuteroporphyrin IX -> S-adenosyl-L-homocysteine + magnesium deuteroporphyrin IX 13-methyl ester (activity assay)
Cofactors: S-adenosyl-L-methionine
Metals and ions: Magnesium
Expression: up-regulated (the H subunit of Mg chelatase, ChlH, stimulates ChlM activity)
pH optimum: 7.4 (continuous spectrophotometric assay); 7.5 (HPLC-based assay)
Temperature optimum: 30 °C (activity assay)
Cloning: into the vector pET9a for expression in Escherichia coli BL21DE3 cells
Purification: using a chelating Sepharose Fast Flow resin charged with 50 mM NiSO4
Application: analysis (a continuous enzyme-coupled spectrophotometric assay for ChlM from Synechocystis sp. PCC 6803 is reported)
Names used: ChlM; magnesium protoporphyrin IX methyltransferase

Van Wilder, V.; De Brouwer, V.; Loizeau, K.; Gambonnet, B.; Albrieux, C.; Van Der Straeten, D.; Lambert, W.E.; Douce, R.; Block, M.A.; Rebeille, F.; Ravanel, S. C1 metabolism and chlorophyll synthesis: the Mg-protoporphyrin IX methyltransferase activity is dependent on the folate status (2009), New Phytol., 182, 137-145.
Organisms: Arabidopsis thaliana, Pisum sativum
Protein: chlm (B5U883) [Pisum sativum]
Natural substrates and products: S-adenosyl-L-methionine + magnesium protoporphyrin IX -> S-adenosyl-L-homocysteine + magnesium protoporphyrin IX 13-methyl ester [Arabidopsis thaliana, Pisum sativum]
Cofactors: S-adenosyl-L-methionine [Arabidopsis thaliana, Pisum sativum]
Metals and ions: Magnesium [Pisum sativum]; Mg2+ [Arabidopsis thaliana]
Function: physiological function (Mg-protoporphyrin IX methyltransferase activity is the link between methyl cycle and chlorophyll synthesis) [Arabidopsis thaliana, Pisum sativum]
Expression: down-regulated (the decrease of the methylation index, the S-adenosyl-L-methionine - S-adenosyl-L-homocysteine ratio, reduces the activity of Mg-protoporphyrin IX methyltransferase, gene expression and protein concentration remain unchanged) [Pisum sativum]
Source tissue: leaf [Arabidopsis thaliana, Pisum sativum]
Molecular weight: 30000 Da (determined by SDS-PAGE and Western Blot analysis) [Arabidopsis thaliana]; 32000 Da (determined by SDS-PAGE and Western Blot analysis) [Pisum sativum]
Cloning: a cDNA library is constructed [Pisum sativum]
Names used: ChlM [Arabidopsis thaliana, Pisum sativum]; Mg-protoporphyrin IX methyltransferase [Arabidopsis thaliana, Pisum sativum]

Meinecke, L.; Alawady, A.; Schroda, M.; Willows, R.; Kobayashi, M.C.; Niyogi, K.K.; Grimm, B.; Beck, C.F. Chlorophyll-deficient mutants of Chlamydomonas reinhardtii that accumulate magnesium protoporphyrin IX (2010), Plant Mol. Biol., 72, 643-658.
Organisms: Chlamydomonas reinhardtii
Variants: L271P (naturally occuring mutation, Mg-protoporphyrin IX accumulated in the mutant, a low activity of the mutant protein is not excluded)
Cloning: for sequence determination, mutant complementation
Names used: Mg-protoporphyrin IX methyltransferase

Chen, X.; Wang, X.; Feng, J.; Chen, Y.; Fang, Y.; Zhao, S.; Zhao, A.; Zhang, M.; Liu, L. Structural insights into the catalytic mechanism of Synechocystis magnesium protoporphyrin IX O-methyltransferase (ChlM) (2014), J. Biol. Chem., 289, 25690-25698.
Organisms: Synechocystis sp.
Protein: chlM (Q55467)
Variants: H139A (loss of more than 80% of methyltransferase activity, mutant has comparable Kd values for Mg-phosphate as the wild type protein); H139N (loss of more than 80% of methyltransferase activity, mutant has comparable Kd values for Mg-phosphate as the wild type protein); H139Q (loss of more than 80% of methyltransferase activity, mutant has comparable Kd values for Mg-phosphate as the wild type protein); Y28A (loss of more than 80% of methyltransferase activity, mutant has comparable Kd values for Mg-phosphate as the wild type protein); Y28F (mutation leads to inclusion body formation during bacterial expression)
Crystal structure: in complex with S-adenosylmethionine and S-adenosylhomocysteine at resolutions of 1.6 and 1.7 A, respectively. Conformational changes of the two arm regions may modulate binding and release of substrates/products to and from the active site. Residues Tyr28 and His 139 play essential roles for methyl transfer reaction but are not indispensable for cofactor/substrate binding
Cloning: expression in Escherichia coli
Names used: ChlM

Tomiyama, M.; Inoue, S.; Tsuzuki, T.; Soda, M.; Morimoto, S.; Okigaki, Y.; Ohishi, T.; Mochizuki, N.; Takahashi, K.; Kinoshita, T. Mg-chelatase I subunit 1 and Mg-protoporphyrin IX methyltransferase affect the stomatal aperture in Arabidopsis thaliana (2014), J. Plant Res., 127, 553-563.
Organisms: Arabidopsis thaliana
Protein: CHLM (Q9SW18)
Function: physiological function (a knockdown mutant of CHLM shows an abscisic acid-insensitive phenotype for stomatal response. In addition, the mutant shows normal abscisic acid-induced expression of the abscisic acid-responsive RAB18 and RD29B genes and abscisic acid-dependent inhibition of seed germination and root growth)

Wang, Z.; Hong, X.; Hu, K.; Wang, Y.; Wang, X.; Du, S.; Li, Y.; Hu, D.; Cheng, K.; An, B.; Li, Y. Impaired magnesium protoporphyrin IX methyltransferase (ChlM) impedes chlorophyll synthesis and plant growth in rice (2017), Front. Plant Sci., 8, 1694 .
Organisms: Oryza sativa Indica Group
Substrates and products: S-adenosyl-L-methionine + magnesium protoporphyrin IX -> S-adenosyl-L-homocysteine + magnesium protoporphyrin IX 13-methyl ester
Function: physiological function (mutation yellow-green leaf 18 shows yellow-green leaves, decreased chlorophyll level, and climate-dependent growth differences. Mutant yellow green leaf 18 has lost magnesium protoporphyrin IX methyltransferase activity. Substrate magnesium protoporphyrin IX largely accumulates while the product magnesium protoporphyrin IX monomethylester is reduced in mutant leaves. The retarded growth of mutant plants is caused by the high light intensity)
Localisation: chloroplast
Source tissue: leaf; expressed in green tissues
Variants: L225F (mutation yellow-green leaf 18, leads to yellow-green leaves, decreased chlorophyll level, and climate-dependent growth differences)
Subunits: x * 34960, calculated from sequence
Names used: LOC_Os06g04150; Ygl18

Richter, A.S.; Wang, P.; Grimm, B. Arabidopsis Mg-protoporphyrin IX methyltransferase activity and redox regulation depend on conserved cysteines (2016), Plant Cell Physiol., 57, 519-527 .
Organisms: Arabidopsis thaliana
Protein: CHLM (Q9SW18)
Activators (+): dithiothreitol (about 80% increase in activity in presence of dithiothreitol)
Function: physiological function (Mg protoporphyrin IX methyltransferase is activated and stabilized by interaction with NADPH-dependent thioredoxin reductase NTRC)
Variants: C111S (0.1% of wild-type activity); C111S/C115S (only residual in vitro activity under reducing conditions, almost complete loss of activity under non-reducing conditions); C115S (20% of wild-type activity, strong stimulation by dithiothreitol); C115S/C177S (only residual in vitro activity under reducing conditions, almost complete loss of activity under non-reducing conditions); C177S (residue is responsible for redox-dependent enzyme activation. In absence of dithiothreitol, increased activity compared with wild-type. Only slight activation by dithiothreitol)
Molecular weight: 70000 Da (PAGE, part of protein); 120000 Da (PAGE, part of protein)
Cloning: expression in Escherichia coli
Names used: ChlM